SynGO synapse annotation of Adam23
GO-CAM causal activity model. Organism: Mus musculus.
Rationale: Fig. 3b, using pull-down experiment ADAM23 form a protein complex with LGl1, PSD-95 and and Kv1.2. Literal: "Major constituents of LGI1 complex contained ADAM23 as well as ADAM22 and PSD-95." Fig. 4b, ADAM23 coimmunoprecipitate with PSD-95 and Kv1.2. Literal: "Loss of LGI1 reduced the amount of both ADAM22 and ADAM23 in Triton X-100-insoluble crude synaptic fractions by ~80% and inversely increased in Triton X- 100-soluble fractions (Fig. 5A). This is consistent with the data that the interaction of ADAM22 with postsynaptic PSD-95 is reduced in the LGI1-/- mouse" Fig. 5d, ADAM23 protein localizes in the outer molecular layers of the dentate gyrus Literal: "Our immunohistochemical analysis showed that ADAM23 protein localizes in the outer molecular layers of the dentate gyrus (Fig. 5D), where perforant path fibers from the entorhinal cortex terminate. These results suggest the presynaptic localization of ADAM23 at least in the molecular layer in the dentate gyrus. Given that the LGI1 protein complex contains both presynaptic and postsynaptic proteins (Fig. 3D), it is conceivable that LGI1 mediates the transsynaptic interaction between postsynaptic ADAM22 and presynaptic ADAM23." Fig. S3a ADAM23 is enriched in Triton X-100-soluble presynaptic and insoluble PSD fractions. Literal: "ADAM22, and ADAM23 were enriched both in Triton X-100-soluble presynaptic and insoluble postsynaptic density (PSD) fractions" 7/6/2017 Pim These data show that: (i) ADAM23 is found in dame molecular complex as PSD-95 (ii) That the interaction of ADAM23 and PSD-95 is direct (iii) ADAM23 is enriched in PSD fractions. Note: ADAM23 has a TM domain.. Experimental description: Biochemical and immunohistochemical experiments were done on mouse brain Literal from M&M "For immunoprecipitation of endogenous ADAM22 or ADAM23, one mouse brain was homogenized in buffer C" "Subcellular Fractionation. Brains from littermate mice (P16) were homogenized in buffer C." "Immunohistochemistry. Littermate mice (P17-19) were anesthetized by pentobarbital"
Gene products: Adam23

Annotated activities:
1. activity of Adam23 [PMID 20133599]
   occurs in: presynaptic membrane (part of glutamatergic synapse (part of hippocampal formation)) [PMID 20133599]

2. activity of Adam23 [PMID 20133599]
   occurs in: presynaptic membrane (part of glutamatergic synapse (part of brain)) [PMID 20133599]